Regulon: cifR regulon
Organism: Pseudomonas aeruginosa PAO1
Source: Abasy Atlas
Regulator gene: PA2931, CifR protein

Repressed targets (3):
- morB (PA2932), morphinone reductase: strong evidence
- cifR (PA2931), CifR protein: strong evidence
- cif (PA2934), CFTR inhibitory factor: strong evidence
